Pathway figure: Production of trimethylamine N-oxide (TMAO) and association with atherosclerosis and thrombosis resulting in cardiovascular diseases
Paper: Gut Microbiota and Ischemic Stroke: The Role of Trimethylamine N-Oxide. Hyo Suk Nam. J Stroke. 2019 May;21(2):151-159. PMC6549071, F1

Caption: Production of trimethylamine N-oxide (TMAO) and association with atherosclerosis and thrombosis resulting in cardiovascular diseases. Trimethylamine (TMA) is generated by the action of TMA lyases in the gut microbiota from dietary TMA-containing nutrients (e.g., choline, phosphatidylcholine, L-carnitine). Then, TMA is rapidly further oxidized to TMAO by hepatic flavin-containing monooxygenases (FMOs). TMAO promotes macrophage foam cell formation, development of platelet hyperreactivity, altered bile acids and cholesterol transport, and activation of the inflammatory pathway. All factors are associated with an increased risk of cardiovascular diseases including stroke, myocardial infarction, congestive heart failure, and chronic kidney disease.
